MNXR119898: very-long-chain enoyl-CoA reductase

Reaction: (2E,11Z,14R,17Z)-14-hydroxy-icosa-2,11,17-trienoyl-CoA + H(+) + NADPH = auricoloyl-CoA + NADP(+)
Mass and charge balanced.
Compounds:
- (2E,11Z,14R,17Z)-14-hydroxy-icosa-2,11,17-trienoyl-CoA (MNXM147628; metacycM:CPD-17403), C41H64N7O18P3S, charge -4, SMILES CC/C=C\CC[C@@H](O)C/C=C\CCCCCCC/C=C/C(=O)SCCNC(=O)CCNC(=O)[C@H](O)C(C)(C)COP(=O)([O-])OP(=O)([O-])OC[C@H]1O[C@@H](N2C=NC3=C2N=CN=C3N)[C@H](O)[C@@H]1OP(=O)([O-])[O-]
- H(+) (MNXM1; mnx:PROTON), H, charge 1, SMILES [H+]
- NADPH (MNXM738702; chebi:57783), C21H26N7O17P3, charge -4, SMILES NC(=O)C1=CN([C@@H]2O[C@H](COP(=O)([O-])OP(=O)([O-])OC[C@H]3O[C@@H](N4C=NC5=C4N=CN=C5N)[C@H](OP(=O)([O-])[O-])[C@@H]3O)[C@@H](O)[C@H]2O)C=CC1
- auricoloyl-CoA (MNXM148096; metacycM:CPD-15367), C41H66N7O18P3S, charge -4, SMILES CC/C=C\CC[C@@H](O)C/C=C\CCCCCCCCCC(=O)SCCNC(=O)CCNC(=O)[C@H](O)C(C)(C)COP(=O)([O-])OP(=O)([O-])OC[C@H]1O[C@@H](N2C=NC3=C2N=CN=C3N)[C@H](O)[C@@H]1OP(=O)([O-])[O-]
- NADP(+) (MNXM5; chebi:58349), C21H25N7O17P3, charge -3, SMILES NC(=O)C1=CC=C[N+]([C@@H]2O[C@H](COP(=O)([O-])OP(=O)([O-])OC[C@H]3O[C@@H](N4C=NC5=C4N=CN=C5N)[C@H](OP(=O)([O-])[O-])[C@@H]3O)[C@@H](O)[C@H]2O)=C1
EC numbers: 1.3.1.93 (very-long-chain enoyl-CoA reductase)

The same reaction in each source database:
- MetaCyc RXN-16156: auricoloyl-CoA + NADP+ <= (2E,11Z,14R,17Z)-14-hydroxy-icosa-2,11,17-trienoyl-CoA + NADPH + H+
- ModelSEED rxn43474: NADP + (11Z,17Z)-14R-hydroxy-icosa-11,17-dienoyl-CoA = NADPH + H+ + (2E,11Z,17Z)-14R-hydroxy-icosa-11,17-trienoyl-CoA
